Relations of Homo sapiens CFAP43 in Comparative Toxicogenomics Database, through Pathway Commons
Pathway Commons computed the links between genes from records about chemicals. Many just mean that two genes share a chemical or a treatment in the cited papers.

CFAP43 has its state changed by CXCL8 [PMID 25435355, 28238931]; HSPA1A [PMID 25435355, 31730894].
CFAP43 is affected by 2-palmitoylglycerol [PMID 37199045]; Licochalcone B [PMID 33647349]; N-Nitrosopyrrolidine [PMID 32234424]; Nicotine [PMID 23825647]; S-(1,2-dichlorovinyl)-L-cysteine [PMID 35811015]; acrylamide [PMID 32763439]; aristolochic acid A [PMID 33212167]; benzo[a]pyrene [PMID 22316170, 25435355, 27901495, 32234424]; bis(2-ethylhexyl) phthalate [PMID 31163220]; butanal [PMID 26079696]; lipopolysaccharide [PMID 35811015]; propanal [PMID 26079696]; sodium arsenite [PMID 34032870, 37682722]; urethane [PMID 28818685].